Source: MiMeDB, the Microbial Metabolites Database

Reactions (main precursor => main product)
UDP-Glucuronic acid => UDP-β-L-threo-pentapyranos-4-ulose; enzyme: Bifunctional polymyxin resistance protein ArnA; found in 1 microbe, among them Escherichia coli; source PathBank
N10-Formyl-THF => Tetrahydrofolic acid; enzyme: Bifunctional polymyxin resistance protein ArnA; found in 1 microbe, among them Escherichia coli; source PathBank
S-Adenosylmethionine => 5'-Deoxyadenosine; enzyme: Mycofactocin maturase MftC; found in 4 microbes; source RHEA
S-Adenosylmethionine => 5'-Deoxyadenosine; enzyme: Mycofactocin maturase MftC; found in 4 microbes, among them Mycobacterium ulcerans, Mycobacterium smegmatis, Mycobacterium tuberculosis; source RHEA

Reaction type: Oxidative decarboxylation